Apoc3, apolipoprotein C-III (Rattus norvegicus)
===============================================

Lipid-related gene in the LIPID MAPS Proteome Database (LMP012392). Gene ID 24207.

Synonyms: ApoC-III; apo-CIII;
Alternate names: apolipoprotein C-III; apolipoprotein C3; apolipoprotein C-3;
Map Location: 8q23-q24
Summary: very low density lipoprotein (VLDL) that comprises a major component of the lipid transport system; increased levels induce hypertriglyceridemia [RGD, Feb 2006]
Function: Component of triglyceride-rich very low density lipoproteins (VLDL) and high density lipoproteins (HDL) in plasma. Plays a multifaceted role in triglyceride homeostasis. Intracellularly, promotes hepatic very low density lipoprotein 1 (VLDL1) assembly and secretion; extracellularly, attenuates hydrolysis and clearance of triglyceride-rich lipoproteins (TRLs). Impairs the lipolysis of TRLs by inhibiting lipoprotein lipase and the hepatic uptake of TRLs by remnant receptors. {ECO:0000250 UniProtKB:P02656}.
Ptm: The most abundant glycoforms are characterized by an O-linked disaccharide galactose linked to N-acetylgalactosamine (Gal- GalNAc), further modified with up to 3 sialic acid residues. Less abundant glycoforms are characterized by more complex and fucosylated glycan moieties. O-glycosylated on Thr-96 with a core 1 or possibly core 8 glycan. {ECO:0000250 UniProtKB:P02656}.
Similarity: Belongs to the apolipoprotein C3 family. {ECO:0000305}.
Subcellular Location: Secreted {ECO:0000250 UniProtKB:P02656}.
Tissue Specificity: Synthesized predominantly in liver and to a lesser degree in intestine. {ECO:0000269 PubMed:3020028}.
KEGG pathways: PPAR signaling pathway
Reactome pathways: Chylomicron-mediated lipid transport; Disease; Diseases associated with visual transduction; HDL-mediated lipid transport; Lipid digestion, mobilization, and transport; Lipoprotein metabolism; Metabolism; Metabolism of lipids and lipoproteins; Retinoid metabolism and transport; Signal Transduction; Visual phototransduction
GO function: lipase inhibitor activity (IEA); lipid transporter activity (TAS); phospholipid binding (IEA)
GO process: cellular response to glucose stimulus (IDA); cholesterol efflux (IEA); cholesterol homeostasis (IEA); cholesterol metabolic process (IEA); chylomicron remnant clearance (IEA); G-protein coupled receptor signaling pathway (IEA); high-density lipoprotein particle remodeling (IEA); inflammatory response (IEP); lipid transport (TAS); lipoprotein metabolic process (IEA); lipoprotein transport (IDA); negative regulation of cholesterol import (IEA); negative regulation of fatty acid biosynthetic process (IEA); negative regulation of high-density lipoprotein particle clearance (IEA); negative regulation of lipoprotein lipase activity (IEA); negative regulation of low-density lipoprotein particle clearance (IEA); negative regulation of receptor-mediated endocytosis (IEA); negative regulation of triglyceride catabolic process (IEA); negative regulation of very-low-density lipoprotein particle clearance (IEA); phospholipid efflux (IEA); regulation of Cdc42 protein signal transduction (IEA); response to drug (IEP); response to nutrient (IEP); response to peptide hormone (IDA); triglyceride catabolic process (IEA); triglyceride homeostasis (IEA); triglyceride mobilization (IEA)
GO component: chylomicron (IEA); extracellular space (IDA); extracellular vesicular exosome (IEA); intermediate-density lipoprotein particle (IEA); spherical high-density lipoprotein particle (IEA); very-low-density lipoprotein particle (IEA)
Domains: Apolipoprotein CIII